4-hydroxybenzoate biosynthesis I (eukaryotes)

Organisms with evidence: Prunella vulgaris, Saccharomyces cerevisiae, Tapinella panuoides, Pseudomonas aeruginosa, Arabidopsis thaliana, Homo sapiens, Rattus norvegicus, Escherichia coli str. K-12 substr. MG1655, Bacillus subtilis, Clostridium sporogenes, Vanilla planifolia
Source: MetaCyc

Reactions in order:
1. L-tyrosine + 2-oxoglutarate <=> 3-(4-hydroxyphenyl)pyruvate + L-glutamate (EC 2.6.1.1, 2.6.1.57, 2.6.1.5, 2.6.1.27; TYROSINE-AMINOTRANSFERASE-RXN)
   enzyme: tyrosine aminotransferase [Prunella vulgaris], encoded by tat (A0A0U1ZFM1); cofactors: pyridoxal 5'-phosphate; located in cytosol
   enzyme: L-tyrosine transaminase, gene not recorded; activated by pyridoxal 5'-phosphate
   enzyme: L-tyrosine:2-oxoglutarate aminotransferase [Saccharomyces cerevisiae], encoded by ARO8 (YGL202W); cofactors: pyridoxal 5'-phosphate
   enzyme: L-tyrosine:2-oxoglutarate aminotransferase [Tapinella panuoides], encoded by atrD (B7STY2)
   enzyme: tyrosine aminotransferase [Pseudomonas aeruginosa], encoded by phhC (PA0870)
   enzyme: L-tyrosine:2-oxoglutarate aminotransferase [Saccharomyces cerevisiae], encoded by ARO9 (YHR137W)
   enzyme: L-tyrosine:2-oxoglutarate aminotransferase [Arabidopsis thaliana], encoded by TAA1 (At1g70560); located in cytoplasm
   enzyme: tyrosine aminotransferase, gene not recorded (protein subunit TAT 2); inhibited by α-aminooxy-β-phenylpropionate, (R)-3-(3,4-dihydroxyphenyl)lactate, carboxymethoxylamine
   enzyme: tyrosine aminotransferase [Homo sapiens], encoded by TAT (P17735); cofactors: pyridoxal 5'-phosphate
   enzyme: tyrosine aminotransferase [Rattus norvegicus], encoded by Tat (P04694); cofactors: pyridoxal 5'-phosphate
   enzyme: tyrosine aminotransferase [Escherichia coli], encoded by aspC (b0928); located in cytosol
   enzyme: tyrosine aminotransferase [Escherichia coli], encoded by tyrB (b4054); cofactors: pyridoxal 5'-phosphate; inhibited by 3-methyl-2-oxobutanoate, L-leucine, L-tyrosine; located in cytosol
   enzyme: tyrosine aminotransferase, gene not recorded (protein subunits of TAT1); inhibited by (R)-3-(3,4-dihydroxyphenyl)lactate, α-aminooxy-β-phenylpropionate, carboxymethoxylamine
   enzyme: tyrosine aminotransferase [Bacillus subtilis], encoded by aroJ
2. 3-(4-hydroxyphenyl)pyruvate + NADH + H+ => (R)-3-(4-hydroxyphenyl)lactate + NAD+ (EC 1.1.1.110; HYDROXYPHENYLPYRUVATE-REDUCTASE-RXN)
   enzyme: 3-(4-hydroxyphenyl)pyruvate reductase [Clostridium sporogenes], encoded by fldH (IYC_08803)
3. (E)-4-coumaroyl-CoA + (R)-3-(4-hydroxyphenyl)lactate <=> 4-coumarate + (R)-3-(4-hydroxyphenyl)lactoyl-CoA (EC 2.8.3.17; RXN-19897)
   enzyme: trans-4-coumaroyl-CoA:(R)-3-(4-hydroxyphenyl)lactate CoA-transferase [Clostridium sporogenes], encoded by fldA (Q93AM1)
4. 4-coumarate + H2O => 4-hydroxybenzaldehyde + acetate (EC 3.7.1.-; RXN-8871)
   enzyme: 4-hydroxybenzaldehyde synthase, gene not recorded; activated by L-dithiothreitol
   enzyme: 4-hydrobenzaldehyde synthase, gene not recorded; inhibited by L-ascorbate
   enzyme: 4-hydrobenzaldehyde synthase [Vanilla planifolia], encoded by 4HBS
5. 4-hydroxybenzaldehyde + NAD+ + H2O => 4-hydroxybenzoate + NADH + 2 H+ (EC 1.2.1.64; HYDROXYBENZALDEHYDE-OXIDATION-NAD-RXN)
   enzyme: 4-hydroxybenzoate dehydrogenase, gene not recorded
   enzyme: 4-hydroxybenzaldehyde dehydrogenase [Saccharomyces cerevisiae], encoded by HFD1 (YMR110C); located in mitochondrial outer membrane, endosome membrane, endosome, mitochondrion
   enzyme: NAD+-4-hydroxybenzaldehyde dehydrogenase, gene not recorded
   enzyme: 4-hydroxybenzaldehyde dehydrogenase, gene not recorded

Genes (15): tat, ARO8, atrD, phhC, ARO9, TAA1, TAT, Tat, aspC, tyrB, aroJ, fldH, fldA, 4HBS, HFD1

Identifier: PWY-5754
Synonyms: p-hydroxybenzoate biosynthesis I (eukaryotes)
Pathway class: 4-Hydroxybenzoate Biosynthesis
Linked pathways: 4-hydroxybenzoate -> ubiquinol-6 biosynthesis (late decarboxylation); chorismate -> chorismate biosynthesis I
Expected taxonomic range: Eukaryota
